Type: complex
Organism: Homo sapiens

Curated causal relations that act on it:
1. NXF5 (Nuclear RNA export factor 5) is a component of [this complex].
  Evidence (PMID 23754955; Homo sapiens): The highly conserved, Nxf/Nxt (TAP/p15) RNA nuclear export pathway is important for export of most mRNAs from the nucleus, by interacting with mRNAs and promoting their passage through nuclear pores.
2. NXT1 (NTF2-related export protein 1) is a component of [this complex].
  Evidence (PMID 23754955; Homo sapiens): The highly conserved, Nxf/Nxt (TAP/p15) RNA nuclear export pathway is important for export of most mRNAs from the nucleus, by interacting with mRNAs and promoting their passage through nuclear pores.

Regulated entity: NXF5-NXT1 mRNA nuclear export factor complex
Identifier: SIGNOR-C616
Members: NXT1, NXF5